Increase, Ferroptosis leads to Inflammation, Liver
Key event relationship 3687, AOP-Wiki
Upstream event: Increase, Ferroptosis
Downstream event: Inflammation, Liver

Part of:
- Suppression of Keap1 cysteine oxidation leading to liver inflammation (AOP 615)